Organism: Homo sapiens
Source: PanglaoDB, cell type

Members (8):
DBH, DDC, NPFF, PNMT, SLC12A7, SLC18A2, SYT1, TH

Category: Adrenergic neurons